Rab23 (MGI:MGI:99833)
GO-CAM causal activity model. Organism: Mus musculus.

Annotated activities:
- Rab23 acts causally upstream of or within spinal cord dorsal/ventral patterning [genetic interaction: PMID 16364285]
- Rab23 acts causally upstream of or within regulation of smoothened signaling pathway [genetic interaction: PMID 19004860]
- Rab23 acts causally upstream of or within negative regulation of proteolysis [mutant phenotype: PMID 16364285]
- Rab23 acts causally upstream of or within embryonic digit morphogenesis [mutant phenotype: PMID 15755804]
- Rab23 acts causally upstream of or within neural tube closure (occurs in head) [mutant phenotype: PMID 9636176]
- Rab23 acts causally upstream of or within embryonic digit morphogenesis (occurs in hand) [mutant phenotype: PMID 9636176]
- Rab23 acts causally upstream of or within signal transduction [mutant phenotype: PMID 11449277]
- Rab23 acts causally upstream of or within nervous system development [mutant phenotype: PMID 11449277]